# (Gal)1 (GlcA)1 (GlcNAc)1 (Man)1 (Ser/Thr)1
KEGG glycan G13082

Properties:
  Mass: 703.6 (Ser/Thr)
  Composition: (Gal)1 (GlcA)1 (GlcNAc)1 (Man)1 (Ser/Thr)1

Pathways:
  Mannose type O-glycan biosynthesis (map00515)
  Metabolic pathways (map01100)
